1,3-benzothiazol-2-yl(2-((2-(3-pyridinyl)ethyl)amino)-4-pyrimidinyl)acetonitrile
Homo sapiens, Comparative Toxicogenomics Database, MeSH C489138

Interactions in context:
- [4-(4-fluorophenyl)-2-(4-hydroxyphenyl)-5-(4-pyridyl)imidazole co-treated with 1,3-benzothiazol-2-yl(2-((2-(3-pyridinyl)ethyl)amino)-4-pyrimidinyl)acetonitrile co-treated with U 0126] inhibits the reaction [Isothiocyanates results in increased expression of TERT mRNA] (PMID 23382840)
